Caption: Schematic representation of transcriptional strategies employed by maize inoculated with a consortium of B. bassiana OFDH1-5 and T. asperellum GDFS1009 compared with single inoculation to induce enhanced expression of key genes to involve in initiating signaling pathway to activate phytohormone biosynthesis pathways which regulate the production and expression of defense genes to induce maize resistance against O. furnacalis. Treatments include (BB-1) seed treatment with B. bassiana OFDH1-5, (TH-1) seed treatment with T. asperellum GDFS1009, (BT-1) seed treatment with a consortium of B. bassiana OFDH1-5 and T. asperellum GDFS1009, (IC) no inoculation.
Paper: Myco-Synergism Boosts Herbivory-Induced Maize Defense by Triggering Antioxidants and Phytohormone Signaling. Raufa Batool, et al. Front Plant Sci. 2022;13:790504. PMC8892192, F6
Pathway figure: Myco-Synergism Boosts Herbivory-Induced Maize Defense by Triggering Antioxidants and Phytohormone Signaling
